Krt1 (MGI:MGI:96698)
GO-CAM causal activity model. Organism: Mus musculus.

Annotated activities:
- Krt1 acts causally upstream of or within establishment of skin barrier [mutant phenotype: PMID 23132931]
- Krt1 acts causally upstream of or within negative regulation of inflammatory response [genetic interaction: PMID 23132931]
Other statements:
- Krt1 (located in keratin filament) [direct assay: PMID 2404337]